Organism: Homo sapiens

Regulation collected from pathway and interaction resources:
CAMK2A (Calcium/calmodulin-dependent protein kinase type II subunit alpha) inhibits [this gene product] [PhosphoSite, SIGNOR; PMID 16917542, 38001892]
PPP3CA+PPP3R1 complex activates [this gene product] [SIGNOR; PMID 38001892]
PRKACA (cAMP-dependent protein kinase catalytic subunit alpha) inhibits [this gene product] [PhosphoSite, SIGNOR, iPTMnet; PMID 19131331]
SCNN1A (Epithelial sodium channel subunit alpha) activates [this gene product] [SIGNOR; PMID 30736831]
SCNN1B (Epithelial sodium channel subunit beta) activates [this gene product] [SIGNOR; PMID 30736831]
SCNN1G (Epithelial sodium channel subunit gamma) activates [this gene product] [SIGNOR; PMID 30736831]
Signalling regulators without a cited paper, each acts on [this gene product]: CAMK2G [PhosphoSite]
Signalling regulators without a cited paper, each activates [this gene product]: CNR1 [Wang]
Signalling regulators without a cited paper, each inhibits [this gene product]: STX1A [Wang]
EGR1 (Early growth response protein 1) induces transcription of [this gene product] [ExTRI, JASPAR, NTNU.Curated, PAZAR, Pavlidis2021, ReMap, TRRUST, DoRothEA confidence A; PMID 22431737, 23929524]
REST (RE1-silencing transcription factor) represses transcription of [this gene product] [ExTRI, NTNU.Curated, Pavlidis2021, ReMap, TRRUST, DoRothEA confidence B; PMID 19342457, 22431737]
5281969 acts on [this gene product] [Guide2Pharma; PMID 11742980]
Phosphorylation at Ser1107 by PRKACA [PhosphoSite, SIGNOR; PMID 19131331]
Phosphorylation at Ser1144 by PRKACA [SIGNOR; PMID 19131331]
Phosphorylation at Ser1198 by CAMK2A [PhosphoSite]; CAMK2G [PhosphoSite]
Dephosphorylation at Ser2137 by PPP3CA [SIGNOR; PMID 38001892]; PPP3R1 [SIGNOR; PMID 38001892]
Phosphorylation at Ser2137 by CAMK2A [SIGNOR; PMID 38001892]

Intercellular roles and location: intracellular, ion channel, plasma membrane, receptor, transmembrane, transporter
NetPath pathways: Corticotropin-releasing hormone (CRH)

Target: CACNA1H
Identifier: O95180
Protein name: Voltage-dependent T-type calcium channel subunit alpha-1H